SynGO synapse annotation of Erbin
GO-CAM causal activity model. Organism: Mus musculus.
Rationale: Fig. 4A: Surface GluA1 staining, but not total GluA1, in PV-positive interneurons was lower in erbin KO mice compared with wild-type controls. Fig. 4D, E: The amplitude of peak AMPA currents in fast-spiking interneurons were reduced after puff application of AMPA. Together, this supports the notion that erbin regulates the surface insertion, not just synaptic targeting, of AMPA receptors.. Experimental description: erbin-/- and erbinΔC/ΔC mice were described previously27. Gad67-GFP mice were from Y. Yanagawa28. Mice (five in a cage) were housed in a room with a 12-h light/dark cycle with access to food and water ad libitum. Animal experiments were approved by the institutional animal care and use committee of the Georgia Regents University. Unless otherwise indicated, control mice are wild-type littermates.

Annotated activities:
1. activity of Erbin [cell-based assay, confocal microscopy, electrophysiology assay, knockout, microscopy: PMID 23354328]
   part of: regulation of postsynaptic membrane neurotransmitter receptor levels (occurs in glutamatergic synapse (part of neocortex)) [PMID 23354328]

Gene products: Erbin